A compound

[Properties]
Formula: C26H29NO2
Exact mass: 387.2198
Mol weight: 387.51

[Reactions]
Tamoxifen + Oxygen + NADPH + H+ <=> this compound + NADP+ + H2O (R08266, EC 1.14.13.8)

[Pathways]
Drug metabolism - cytochrome P450 (map00982)

This compound is Tamoxifen N-oxide.
KEGG compound C16545

[Cross-references]
CAS: 75504-34-6
PubChem: 51090874
ChEBI: 63825
NIKKAJI: J365.967D
